propylparaben
Rattus norvegicus, Comparative Toxicogenomics Database, MeSH C006068

Propylparaben results in decreased activity of protein:
- Cyp1a1, Cyp1a2, Cyp2b1, Cyp2c11, Cyp2e1, Cyp3a62 (PMID 27432241)

Propylparaben results in increased expression of mRNA:
- Amh, Foxl2, S100g, Star (PMID 22777679)
- Nr1i2 (PMID 31472229)

Propylparaben binds to protein:
- Esr1, Esr2 (PMID 20132880)
- Ar (PMID 14565775)

Propylparaben affects the expression of mRNA:
- Cyp11a1 (PMID 22777679)
- Ppara (PMID 31472229)

Propylparaben results in increased secretion of protein:
- Fshb (PMID 28208728)

Propylparaben results in increased expression of protein:
- S100g (PMID 19654335)

Effects on cell and tissue processes:
- propylparaben affects cellular respiration, in Testis, Mitochondria (PMID 33140513)
- propylparaben results in increased diestrus, in Uterus, Vagina (PMID 28208728)
- [propylparaben results in increased follicle-stimulating hormone secretion] which results in increased secretion of FSHB protein, in Serum (PMID 28208728)
- propylparaben inhibits the reaction [Succinic Acid results in increased mitochondrial depolarization], in Testis, Mitochondria (PMID 33140513)
- propylparaben affects ovarian follicle development, in Ovarian Follicle (PMID 22777679)
- [propylparaben affects ovarian follicle development] which affects primary follicle stage, in Ovarian Follicle (PMID 22777679)
- propylparaben results in decreased ovarian follicle development, in Ovarian Follicle (PMID 28208728)
- [propylparaben co-treated with Diazepam] inhibits the reaction [Pilocarpine results in increased positive regulation of glutamate secretion], in Hippocampus (PMID 28174044)
- [propylparaben co-treated with Diazepam] inhibits the reaction [Pilocarpine results in increased positive regulation of neuronal action potential], in Hippocampus (PMID 28174044)
- [propylparaben co-treated with Diazepam] inhibits the reaction [Pilocarpine results in increased positive regulation of neuron death], in Dentate Gyrus (PMID 28174044)
- [propylparaben co-treated with Diazepam] inhibits the reaction [Pilocarpine results in increased positive regulation of neuron death], in CA1 Region, Hippocampal (PMID 28174044)
- [propylparaben co-treated with Diazepam] inhibits the reaction [Pilocarpine results in increased positive regulation of neuron death], in CA3 Region, Hippocampal (PMID 28174044)
- [propylparaben co-treated with methylparaben] results in decreased vasoconstriction, in Lung, Blood Vessels (PMID 2868457)
- [propylparaben co-treated with methylparaben] results in increased vasodilation, in Lung, Blood Vessels (PMID 2868457)
